Pathway figure: A schematic model of mitochondrial distribution regulated by the Arf6–AMAP1–ILK pathway
Paper: Arf6-driven cell invasion is intrinsically linked to TRAK1-mediated mitochondrial anterograde trafficking to avoid oxidative catastrophe. Yasuhito Onodera, et al. Nat Commun. 2018;9:2682. PMC6041267, F8
Candidate Homo sapiens genes, from OCR of the figure and alias matching: PRKD2, RHOT1, TRAK1, TRAK2, ILK, ARF6
Candidate Mus musculus genes, from OCR of the figure and alias matching: Prkd2, Rhot1, Trak1, Trak2, Ilk, Arf6

Caption: A schematic model of mitochondrial distribution regulated by the Arf6–AMAP1–ILK pathway. Integrin recycling mediated by the Arf6–AMAP1 pathway, which is activated in invasive cancer cells, is essential for the formation of mature FAs (1). The ILK–RhoT1 complex formed at or recruited to FAs (2) might interact with some component(s) of the adhesion complex, which causes alteration of the molecular properties of RhoT1. RhoT1 modified as such would be released and inserted into the mitochondrial outer membrane (3), and negatively regulates the interaction between RhoT1 and TRAK2, leading to relatively increased anterograde trafficking of mitochondria (4). Another possibility is that RhoT1 anchored to the mitochondrial outer membrane may interact with ILK, which is diffusely localized in the cytoplasm, and the above modification(s) may occur when mitochondria reach in close proximity to the mitochondria (2′). Disruption of these mechanisms reduces invasiveness and enhances the molecular interaction between RhoT1 and TRAK2, which preferentially mediates mitochondrial retrograde trafficking (i). The mitochondrial aggregation that is thus caused tends to result in ROS amplification via a RIRR-like mechanism (ii)
